Compound: 2-Ethylhexyl-4-hydroxybenzoate
KEGG compound C14716

Properties:
* Formula: C15H22O3
* Exact mass: 250.1569
* Mol weight: 250.3334

Cross-references:
* CAS: 5153-25-3
* PubChem: 17395715
* ChEBI: 165206 34274
* NIKKAJI: J151.186F
